Poly(ADP-ribose) Polymerase Inhibitors
Rattus norvegicus, Comparative Toxicogenomics Database, MeSH D000067856

Interactions in context:
- [Poly(ADP-ribose) Polymerase Inhibitors co-treated with Doxorubicin] results in increased phosphorylation of ATM protein (PMID 29913208)
- [Poly(ADP-ribose) Polymerase Inhibitors co-treated with Mitoxantrone] results in increased phosphorylation of ATM protein (PMID 29913208)
- Poly(ADP-ribose) Polymerase Inhibitors inhibits the reaction [Doxorubicin results in decreased activity of CAT protein] (PMID 29913208)
- Poly(ADP-ribose) Polymerase Inhibitors affects the reaction [Mitoxantrone results in increased expression of H2AX protein] (PMID 29913208)
- [Poly(ADP-ribose) Polymerase Inhibitors co-treated with Doxorubicin] results in increased expression of H2AX protein (PMID 29913208)

Effects on cell and tissue processes:
- Poly(ADP-ribose) Polymerase Inhibitors promotes the reaction [Doxorubicin results in increased apoptotic process], in Heart, Myoblasts, Cell Line (PMID 29913208)
- Poly(ADP-ribose) Polymerase Inhibitors promotes the reaction [Mitoxantrone results in increased apoptotic process], in Heart, Myoblasts, Cell Line (PMID 29913208)
- Poly(ADP-ribose) Polymerase Inhibitors promotes the reaction [Doxorubicin results in decreased cell growth], in Heart, Myoblasts, Cell Line (PMID 29913208)
- Poly(ADP-ribose) Polymerase Inhibitors promotes the reaction [Mitoxantrone results in decreased cell growth], in Heart, Myoblasts, Cell Line (PMID 29913208)
- Poly(ADP-ribose) Polymerase Inhibitors affects the reaction [Mitoxantrone results in increased cellular response to DNA damage stimulus], in Heart, Myoblasts, Cell Line (PMID 29913208)
- Poly(ADP-ribose) Polymerase Inhibitors promotes the reaction [Doxorubicin results in increased cellular response to DNA damage stimulus], in Heart, Myoblasts, Cell Line (PMID 29913208)
- Poly(ADP-ribose) Polymerase Inhibitors inhibits the reaction [Doxorubicin results in increased reactive oxygen species biosynthetic process], in Heart, Myoblasts, Cell Line (PMID 29913208)
- Poly(ADP-ribose) Polymerase Inhibitors inhibits the reaction [Mitoxantrone results in increased reactive oxygen species biosynthetic process], in Heart, Myoblasts, Cell Line (PMID 29913208)
- Poly(ADP-ribose) Polymerase Inhibitors inhibits the reaction [Doxorubicin results in decreased superoxide dismutase activity], in Heart, Myoblasts, Cell Line (PMID 29913208)
- Poly(ADP-ribose) Polymerase Inhibitors inhibits the reaction [Mitoxantrone results in decreased superoxide dismutase activity], in Heart, Myoblasts, Cell Line (PMID 29913208)
